# Geranylgeranyl diphosphate reductase, chloroplastic (Solyc03g115980.1) (Solyc03g115980.1, UniProt K4BLA0)

Organism: not recorded

## Reactions catalysed
geranylgeranyl-chlorophyll a + NADPH + Hydrogen Ion => dihydrogeranylgeranyl-chlorophyll a + NADP
dihydrogeranylgeranyl-chlorophyll a + NADPH + Hydrogen Ion => tetrahydrogeranylgeranyl-chlorophyll a + NADP
tetrahydrogeranylgeranyl-chlorophyll a + NADPH + Hydrogen Ion => Chlorophyll a + NADP